Glycine biosynthesis in Streptococcus thermophilus (strain ATCC BAA-491 / LMD-9)

Class: Amino-acid biosynthesis

Sub-pathway: glycine from L-serine
Step 1 of 1: Serine hydroxymethyltransferase, gene glyA (STER_0796), UniProt Q03L77, EC 2.1.2.1
  (6R)-5,10-methylene-5,6,7,8-tetrahydrofolate + glycine + H2O = (6S)-5,6,7,8-tetrahydrofolate + L-serine [RHEA:15481]
  Cofactors: pyridoxal 5'-phosphate
  Location: Cytoplasm
  Evidence for the pathway: by sequence model
